Porphyrin and Chlorophyll Metabolism in an organism that the file does not name
Subsystem of OptFlux repository model iCce806, a genome-scale metabolic model of an organism that the file does not name. It holds 40 reactions and 37 genes.

reaction | equation | compartment | EC | gene rule | PMID
cobIIyrinic acid a c diamide reductase | 2 CobIIyrinate a c diamide + Nicotinamide adenine dinucleotide reduced -> 2 CobIyrinate a c diamide + H+ + Nicotinamide adenine dinucleotide | cytosol | - | - | -
CobIalamin_adenosyltransferase | ATP + CobIyrinate a c diamide + Nicotinamide adenine dinucleotide -> Adenosyl cobyrinate diamide + H+ + Nicotinamide adenine dinucleotide reduced + Inorganic triphosphate | cytosol | 2.5.1.17 | cce_0802 | -
adenosylcobyric acid synthase | Adenosyl cobyrinate diamide + 4 ATP + 4 L Glutamine + 4 H2O -> Adenosyl cobyric acid + 4 ADP + 4 L Glutamate + 4 H+ + 4 Phosphate | cytosol | - | cce_3359 | -
adenosylcobinamide phosphate synthase | 1 Aminopropan 2 ol + Adenosyl cobyric acid -> Adenosyl cobinamide + H2O | cytosol | - | cce_0450 | -
Adenosyl cobinamide kinase | Adenosyl cobinamide + ATP -> Adenosyl cobinamide phosphate + ADP + H+ | cytosol | - | cce_4757 | -
Adenosyl cobainamide GTP transferase | Adenosyl cobinamide phosphate + GTP + H+ -> Adenosine GDP cobinamide + Diphosphate | cytosol | - | cce_4757 | -
cobalamin 5 phosphate synthase | Adenosine GDP cobinamide + N1 alpha D ribosyl 5 6 dimethylbenzimidazole -> Cobamide coenzyme + GMP + H+ | cytosol | - | cce_1645 | -
adenosylcobinamide phosphate synthase | D 1 Aminopropan 2 ol O phosphate + Adenosyl cobyric acid + ATP -> Adenosyl cobinamide phosphate + ADP + H+ + Phosphate | cytosol | - | cce_0450 | -
glutamyl tRNA reductase | L Glutamyl tRNAGlu + H+ + Nicotinamide adenine dinucleotide phosphate reduced -> L Glutamate 1 semialdehyde + Nicotinamide adenine dinucleotide phosphate + tRNA Glu HOX | cytosol | - | cce_3976 | -
glutamate 1 semialdehyde aminotransferase | L Glutamate 1 semialdehyde <-> 5 Amino 4 oxopentanoate | cytosol | 5.4.3.8 | cce_0172 | -
porphobilinogen_synthase | 2 5 Amino 4 oxopentanoate -> 2 H2O + H+ + Porphobilinogen | cytosol | 4.2.1.24 | (cce_1659) or (cce_1489) or (cce_4852) | -
hydroxymethylbilane_synthase | H2O + 4 Porphobilinogen -> Hydroxymethylbilane + 4 Ammonium | cytosol | 4.3.1.8 | cce_4378 | -
uroporphyrinogen III synthase | Hydroxymethylbilane -> H2O + Uroporphyrinogen III | cytosol | 4.2.1.75 | cce_2117 | -
uroporphyrinogen_methyltransferase | 2 S Adenosyl L methionine + Uroporphyrinogen III -> 2 S Adenosyl L homocysteine + 2 H+ + Dihydrosirohydrochlorin | cytosol | 2.1.1.107 | (cce_3702) or (cce_2117) | -
precorrin 2 C20 methyltransferase | S Adenosyl L methionine + Dihydrosirohydrochlorin -> S Adenosyl L homocysteine + Precorrin 3 A | cytosol | 2.1.1.130 | cce_0538 | -
precorrin 3B synthase | 2 H+ + Nicotinamide adenine dinucleotide reduced + O2 + Precorrin 3 A -> H2O + Nicotinamide adenine dinucleotide + Precorrin 3B | cytosol | - | - | -
precorrin 3B C17 methyltransferase | S Adenosyl L methionine + Precorrin 3B -> S Adenosyl L homocysteine + 3 H+ + Precorrin 4 | cytosol | 2.1.1.131 | cce_0926 | -
precorrin 4 C11 methyltransferase | S Adenosyl L methionine + Precorrin 4 -> S Adenosyl L homocysteine + H+ + Precorrin 5 | cytosol | 2.1.1.133 | cce_1618 | -
Precorrin 6A synthase | S Adenosyl L methionine + H2O + Precorrin 5 -> Acetate + S Adenosyl L homocysteine + H+ + Precorrin 6A | cytosol | - | - | -
precorrin 6A reductase | H+ + Nicotinamide adenine dinucleotide phosphate reduced + Precorrin 6A -> Nicotinamide adenine dinucleotide phosphate + Precorrin 6B | cytosol | 1.3.1.54 | cce_1635 | -
precorrin 6Y C5 15 methyltransferase decarboxylating | 2 S Adenosyl L methionine + Precorrin 6B -> 2 S Adenosyl L homocysteine + CO2 + 2 H+ + Precorrin 8 | cytosol | 2.1.1.132 | cce_3970 | -
precorrin 8X methylmutase | H+ + Precorrin 8 -> Hydrogenobyrinate | cytosol | 5.4.1.2 | (cce_1970) or (cce_3969) | -
Hydrogenobyrinate a c diamide synthase | 2 ATP + 2 L Glutamine + H2O + Hydrogenobyrinate -> 2 ADP + 2 L Glutamate + H+ + Hydrogenobyrinate a c diamide + Diphosphate | cytosol | - | cce_4641 | -
hydrogenobyrinic acid a c diamide cobalt cobalt ligase | ATP + Co2+ + H2O + Hydrogenobyrinate a c diamide -> ADP + CobIIyrinate a c diamide + 3 H+ + Phosphate | cytosol | - | cce_4752 | -
uroporphyrinogen decarboxylase uroporphyrinogen III | 4 H+ + Uroporphyrinogen III -> 4 CO2 + Coproporphyrinogen III | cytosol | 4.1.1.37 | cce_2966 | -
coproporphyrinogen_oxidase | Coproporphyrinogen III + 2 H+ + O2 -> 2 CO2 + 2 H2O + Protoporphyrinogen IX | cytosol | 1.3.3.3 | cce_3201 | -
protoporphyrinogen_oxidase | 1.5 O2 + Protoporphyrinogen IX -> 3 H2O + Protoporphyrin | cytosol | 1.3.3.4 | - | -
Heme B synthesis reaction | Fe2+ + Protoporphyrin -> H+ + Protoheme | cytosol | 4.99.1.1 | (cce_2568) or (cce_3158) | -
Heme O synthase | Farnesyl diphosphate + H2O + Protoheme -> H+ + Heme O + Diphosphate | cytosol | - | cce_4600 | -
Heme A synthase | H2O + Heme O -> 4 H+ + Heme A | cytosol | - | cce_4599 | -
Magnesium protoporphyrin IX chelatase | ATP + H2O + Mg + Nicotinamide adenine dinucleotide + Protoporphyrin -> ADP + 2 H+ + Magnesium protoporphyrin + Nicotinamide adenine dinucleotide reduced + Phosphate | cytosol | - | cce_0199 | -
Magnesium protoporphyrin IX methyltransferase | S Adenosyl L methionine + 2 H+ + Magnesium protoporphyrin -> S Adenosyl L homocysteine + Magnesium protoporphyrin monomethyl ester | cytosol | 2.1.1.11 | cce_0315 | -
magnesium protoporphyrin IX 13 monomethyl ester NADPH oxygen oxidoreductase hydroxylating | H+ + Magnesium protoporphyrin monomethyl ester + Nicotinamide adenine dinucleotide phosphate reduced + O2 -> H2O + 131 Hydroxy magnesium protoporphyrin IX 13 monomethyl ester + Nicotinamide adenine dinucleotide phosphate | cytosol | - | (cce_4412) or (cce_2967) | -
magnesium protoporphyrin IX 13 monomethyl ester NADPH oxygen oxidoreductase hydroxylating | H+ + 131 Hydroxy magnesium protoporphyrin IX 13 monomethyl ester + Nicotinamide adenine dinucleotide phosphate reduced + O2 -> 2 H2O + Nicotinamide adenine dinucleotide phosphate + 131 Oxo magnesium protoporphyrin IX 13 monomethyl ester | cytosol | - | (cce_4412) or (cce_2967) | -
magnesium protoporphyrin IX 13 monomethyl ester NADPH oxygen oxidoreductase hydroxylating | H+ + Nicotinamide adenine dinucleotide phosphate reduced + O2 + 131 Oxo magnesium protoporphyrin IX 13 monomethyl ester -> Divinylprotochlorophyllide + 2 H2O + Nicotinamide adenine dinucleotide phosphate | cytosol | - | (cce_2967) or (cce_4412) | -
divinyl chlorophyllide a 8 vinyl reductase | Divinylprotochlorophyllide + H+ + Nicotinamide adenine dinucleotide phosphate reduced -> monovinyl protochlorophyllide a + Nicotinamide adenine dinucleotide phosphate | cytosol | - | - | -
protochlorophyllide_reductase | H+ + monovinyl protochlorophyllide a + Nicotinamide adenine dinucleotide phosphate reduced -> Chlorophyllide a + Nicotinamide adenine dinucleotide phosphate | cytosol | 1.3.1.33 | cce_0320 | -
chlorophyll_synthase | Chlorophyllide a + H+ + Phytyl diphosphate <-> Chlorophyll a + Diphosphate | cytosol | - | cce_4122 | -
Oxygen Independent coproporphyrinogen III oxidase | 2 S Adenosyl L methionine + Coproporphyrinogen III + 4 ferredoxin oxidixed form 2Fe 2S type + 2 Nicotinamide adenine dinucleotide phosphate reduced -> 2 CO2 + 2 5 Deoxyadenosine + 4 ferredoxin reduced form 2Fe 2S type + 2 H+ + 2 L Methionine + 2 Nicotinamide adenine dinucleotide phosphate + Protoporphyrinogen IX | cytosol | - | (cce_2325) or (cce_2087) | -
threonine phosphate decarboxylase | H+ + L Threonine O 3 phosphate -> D 1 Aminopropan 2 ol O phosphate + CO2 | cytosol | - | cce_1744 | -